SynGO synapse annotation of Sh3kbp1
GO-CAM causal activity model. Organism: Rattus norvegicus.
Rationale: Figure 1b: "In primary hippocampal neurons derived from wild-type rat, CIN85 (SH3KBP) is localized to dendritic spines, in which it is accumulated in post-synaptic compartments, co-localizing with F-actin and PSD-95 (DLG4), closely juxtaposing the pre-synaptic synaptophysin protein" Figure 1c: "CIN85 (SH3KBP) localizes to actin-positive, spine-like structures in dendrites of primary rat striatal neurons. Cells were fixed and stained with antibodies against CIN85 (SH3KBP) and with rhodamine phalloidin" Figure 1d,e: "biochemical fractions showed CIN85 (SH3KBP) was enriched in PSD fractions together with marker protein PSD95 (DLG4)." Figure 4: "CIN85 co-clusters with D2 dopamine receptors (D2DRs) at punctuate synapse-like structures in primary rat striatal neurons" Figure 5: "CIN85 co-immunoprecipitates with D2DRs, the endocytic proteins endophilin and dynamin, as well as the post-synaptic density protein PSD-95, in wild type, but not in CIN85Δex2 knockout samples". Experimental description: Results, Figure 1 legend: "In primary hippocampal neurons derived from wild-type rat, CIN85 (SETA antibody, green) is localized to dendritic spines"
Gene products: Sh3kbp1

Annotated activities:
1. activity of Sh3kbp1 [cell-based assay, confocal microscopy, direct assay, immunodetection assay: PMID 20551902]
   occurs in: postsynaptic density (part of glutamatergic synapse (part of striatum)) [PMID 20551902]
2. activity of Sh3kbp1 [cell-based assay, confocal microscopy, direct assay, immunodetection assay: PMID 20551902]
   occurs in: postsynaptic density (part of GABA-ergic synapse (part of hippocampal formation)) [PMID 20551902]